RHEA:36767: 2-hydroxytetracosenoyl-CoA + sphinganine = N-(2-hydroxytetracosenoyl)-sphinganine + CoA + H(+)

Left side:
- 2-hydroxytetracosenoyl-CoA [2-hydroxytetracosenoyl-CoA(4−)]: CHEBI:74215; formula C45H76N7O18P3S, charge -4; SMILES *C(O)C(=O)SCCNC(=O)CCNC(=O)[C@H](O)C(C)(C)COP(=O)([O-])OP(=O)([O-])OC[C@H]1O[C@@H](n2cnc3c(N)ncnc32)[C@H](O)[C@@H]1OP(=O)([O-])[O-]
- sphinganine [sphinganine(1+)]: CHEBI:57817; formula C18H40NO2, charge 1; SMILES CCCCCCCCCCCCCCC[C@@H](O)[C@@H]([NH3+])CO
Right side:
- N-(2-hydroxytetracosenoyl)-sphinganine [N-(2-hydroxytetracosenoyl)sphinganine]: CHEBI:74216; formula C42H83NO4, charge 0; SMILES *C(=O)N[C@@H](CO)[C@H](O)CCCCCCCCCCCCCCC
- CoA [coenzyme A(4−)]: CHEBI:57287; formula C21H32N7O16P3S, charge -4; SMILES CC(C)(COP(=O)([O-])OP(=O)([O-])OC[C@H]1O[C@@H](n2cnc3c(N)ncnc32)[C@H](O)[C@@H]1OP(=O)([O-])[O-])[C@@H](O)C(=O)NCCC(=O)NCCS
- H(+) [hydron]: CHEBI:15378; formula H, charge 1; SMILES [H+]
Reaction SMILES (left to right): *C(O)C(=O)SCCNC(=O)CCNC(=O)[C@H](O)C(C)(C)COP(=O)([O-])OP(=O)([O-])OC[C@H]1O[C@@H](N2C=NC3=C2N=CN=C3N)[C@H](O)[C@@H]1OP(=O)([O-])[O-].CCCCCCCCCCCCCCC[C@@H](O)[C@@H]([NH3+])CO>>*C(=O)N[C@@H](CO)[C@H](O)CCCCCCCCCCCCCCC.CC(C)(COP(=O)([O-])OP(=O)([O-])OC[C@H]1O[C@@H](N2C=NC3=C2N=CN=C3N)[C@H](O)[C@@H]1OP(=O)([O-])[O-])[C@@H](O)C(=O)NCCC(=O)NCCS.[H+]
Status: approved, chemically balanced.
Specific form of: a 2-hydroxy-fatty acyl-CoA + sphinganine = an N-(2-hydroxyacyl)-sphinganine + CoA + H(+) (RHEA:80859)

Enzymes curated in Swiss-Prot (3 proteins, 3 organisms):
- Homo sapiens (Human): CERS2, Ceramide synthase 2 (Q96G23; physiological direction left-to-right; experimental; PMID:18541923)
- Bos taurus (Bovine): CERS2, Ceramide synthase 2 (Q3ZBF8; physiological direction left-to-right; by similarity)
- Mus musculus (Mouse): Cers2, Ceramide synthase 2 (Q924Z4; physiological direction left-to-right; by similarity)

Literature: PMID:18541923
